Reaction class: C1a-C2a:*-*:C1b-C2b; C1b-C2b:*-*:C1a+C2y-C2a+C2y; C2b-C1b:*-*:C2y+C2y-C1y+C2y; C2y-C1y:*-*:C2b+C2y+N1x-C1b+C2y+N1x
KEGG reaction class RC01617 (atom-type changes at the reaction centre, the different atoms and the matched atoms)

Substrate-product pairs:
* (3Z)-Phycocyanobilin / (3Z)-Phycoerythrobilin

Reactions:
* (3Z)-Phycocyanobilin <=> (3Z)-Phycoerythrobilin (R04978)

Pathways:
* Porphyrin metabolism (rn00860)
